Operon: gltP
Species: Escherichia coli K-12 MG1655
Database: RegulonDB 14.5
Location: 4294481-4295794, forward strand
Promoter sequences: the transcription start is the capital letter

Genes in order:
1. gltP (b4077): glutamate/aspartate : H+ symporter GltP

Transcription units:
- gltP; repressed by Nac, GcvB. Weak evidence.
